Relations of Homo sapiens NPM1P28 in Comparative Toxicogenomics Database, through Pathway Commons

NPM1P28 is affected by chloropicrin [PMID 26352163].